Curated chemical-gene interactions, Comparative Toxicogenomics Database
Organism: Hemiculter leucisculus

Effects on cell and tissue processes:
- [Water Pollutants, Chemical results in increased xenobiotic transport] which results in increased uptake of the compound, in Muscle, Skeletal (PMID 30172116)

Compound: Ethinyl Estradiol (MeSH D004997)
